Example of a pairwise alignment view of a neonatal upregulated subnetwork and HIF-1-alpha transcription factor network
NFPscanner: a webtool for knowledge-based deciphering of biomedical networks. Wenjian Xu, et al. BMC Bioinformatics. 2017;18:262. PMC5437514, F3

Example of a pairwise alignment view of a neonatal upregulated subnetwork and HIF-1-alpha transcription factor network. Nodes of both networks in most enriched pathways are shown in yellow (HIF-1 pathway), purple (glycolysis pathway), brown (cancer pathway), etc

Automatic matches of the figure's words to Homo sapiens gene names (unchecked): SETD2, HIF1A, BCR
